# Lithium bromide
KEGG drug D08135

Properties
  Formula: LiBr
  Exact mass: 85.9343
  Mol weight: 86.87

Efficacy
  Antimanic

Classification
  Anatomical Therapeutic Chemical (ATC) classification > N NERVOUS SYSTEM > N05 PSYCHOLEPTICS > N05A ANTIPSYCHOTICS > N05AN Lithium > N05AN01 Lithium

Comment
  ATC code: N05AN01
  Chemical structure group: DG00903
  Product (DG00903): D00801<JP/US> D04749<US>

Cross-references
  CAS: 7550-35-8
  PubChem: 96024825
  J-GLOBAL: J43.853G
